N-acetylneuraminate degradation in Bacillus thuringiensis (strain Al Hakam)

Class: Amino-sugar metabolism

Sub-pathway: D-fructose 6-phosphate from N-acetylneuraminate
Step 5 of 5: Glucosamine-6-phosphate deaminase, gene nagB (BALH_3670), UniProt A0RI59, EC 3.5.99.6
  alpha-D-glucosamine 6-phosphate + H2O = beta-D-fructose 6-phosphate + NH4(+) [RHEA:12172]
  Evidence for the pathway: by sequence model
